# HIV Tat/Nef to TNF-p38 signaling pathway
KEGG network element N00445, Homo sapiens
Type: Pathogen

[Definition]
(Tat,Nef) -> MAPK14

[Steps]
Step 1: (Tat,Nef) (tat, nef) activates MAPK14.

[Perturbants]
K19258 (Tat)  tat; HIV-1 protein Tat
K22891 (Nef)  nef; HIV-1 protein Nef

[Genes]
MAPK14; mitogen-activated protein kinase 14 (GeneID 1432)

[Network maps]
TNF signaling (nt06516)
Human immunodeficiency virus 1 (HIV-1) (nt06161)

[Pathways]
Human immunodeficiency virus 1 infection (hsa05170)

[Diseases]
HIV infection (H01563)

[References]
Pasquereau S et al. Targeting TNF and TNF Receptor Pathway in HIV-1 Infection: from Immune Activation to Viral Reservoirs. Viruses 9:64 (2017) doi:10.3390/v9040064
Kumar A et al. TNF and TNF receptor superfamily members in HIV infection: new cellular targets for therapy? Mediators Inflamm 2013:484378 (2013) doi:10.1155/2013/484378
Herbein G and Khan KA. Is HIV infection a TNF receptor signalling-driven disease? Trends Immunol 29:61-7 (2008) doi:10.1016/j.it.2007.10.008
